Predicted human protein complexes, hu.MAP 2.0, confidence level 4 of 5 (1 is the highest)

Complex 01013: COLEC12, SCARA3, COCH
Complex 01014: TRPM6, WDFY3, DEF8
Complex 01025: FLYWCH1, KBTBD6, KBTBD7, DOK4, MRM2, TEFM
Complex 01030: CAPRIN1, PDCD4
Complex 01031: ADCYAP1, TIMM10B, MSI2, AGK
Complex 01032: PFKP, PFKL
Complex 01038: TOLLIP, TXNDC5, ZNF524, VRK3, SP4
Complex 01039: ZNF692, STAT2
Complex 01040: DEPDC5, NPRL3, ZBTB5, NPRL2, BMT2, SZT2
Complex 01042: IARS2, PPAT
Complex 01044: NANS, CRYZ, PARG, DCXR
Complex 01056: SELENOT, GPR137, TESC, IPPK
Complex 01060: SPIRE2, SPIRE1, MRTFA, POTEJ, BCL7A
Complex 01062: SNRNP35, DENND4B, SNRNP48, PDCD7, ZMAT5, RNPC3, ZRSR2, TTC33, ZRSR2P1
Complex 01063: PCGF2, CBX8, PHC2, CBX4, PHC1, CBX7, PHC3
Complex 01066: CAPN11, NCBP1, NCBP2, MTREX, NUDC, TTC4
Complex 01067: RABGGTA, RAB31, RAB9A, CHML, CHM
Complex 01069: SLCO6A1, RETREG1, LAPTM4B
Complex 01071: ARGLU1, NOC2L, DDX54, RBM19, NIFK
Complex 01072: ALDH4A1, MSRA, ME3
Complex 01078: ENTREP3, FKBP15, WWOX
Complex 01080: FAM219A, HEATR1, MRE11, RAD50, NBN
Complex 01081: METTL8, VCAN, CD44
Complex 01082: CTNNBL1, ZNF331, GGNBP2
Complex 01091: DENND2C, HID1, BOC
Complex 01094: AZIN2, AZIN1, FOXA1, OAZ2, OAZ1
Complex 01095: RAB27A, RPH3A, DOC2B
Complex 01097: EIF5A, DOHH
Complex 01106: B3GNT2, FAM3A
Complex 01107: SPSB3, KLK11
Complex 01110: TMEM63C, PM20D1, NPPA
Complex 01113: THUMPD3, MICU3, PUS1
Complex 01119: DNAJC2, HSPA14, EIF2A, EDF1
Complex 01123: PLEKHO2, MAP3K6, FLAD1, TACC3, ARX
Complex 01132: ESRRB, ESRRA
Complex 01138: UBR1, ATE1, MRM1
Complex 01141: SUV39H2, TEPSIN, AP4S1, AP4B1, AP4E1, AP4M1
Complex 01143: NAB2, NAB1
Complex 01145: ARRB1, BRPF1, SAG
Complex 01148: ROGDI, DMXL2